MNXR178904: TRANS-RXNAVI-26524.ce.brachyexp.CPD0-1048_CPD0-1048

Reaction: PMF [side 1] + octyl alpha-D-glucose [side 1] = PMF [side 2] + octyl alpha-D-glucose [side 2]
Mass and charge balanced. Transport between compartments.

The same reaction in each source database:
- ModelSEED rxn29618 (TRANS-RXNAVI-26524.ce.brachyexp.CPD0-1048_CPD0-1048): H+ [outside] + Glcp-alpha-octyl [outside] = H+ [inside] + Glcp-alpha-octyl [inside]
